Reaction: 2 H2O + NADP+ + (S)-Cheilanthifoline <-> H+ + NADPH + O2 + (S)-Scoulerine (SABIO-RK)
Pathways: Biosynthesis of secondary metabolites; Isoquinoline alkaloid biosynthesis; Metabolic pathways
KEGG Reaction: R03834